Organism: Mus musculus
Source: CORUM 5.0

Subunits:
Ap2a1
Rab11fip2

Complex: Rab11Fip2-Ap2a complex